# The Saxitoxin (STX) Family (TC 8.B.47)

Transporter Classification Database family. Class 8: Accessory Factors Involved in Transport; subclass 8.B: Ribosomally synthesized protein/peptide toxins/agonists that target channels and carriers.

The Saxitoxin (STX) Family Dinoflagellates and cyanobacteria produce saxitoxin (STX) and ~50 congeners that disrupt bioelectrical signals by blocking voltage-gated sodium channels (NaVs). Consuming seafood carrying these toxins causes paralytic shellfish poisoning (PSP). Although NaVs and anuran STX binding proteins (saxiphilins, Sxphs) use convergent STX binding modes, the structural basis for STX congener recognition is unknown. Zakrzewska et al. 2025 showed that American bullfrog (Rana catesbeiana) RcSxph and High Himalaya frog (Nanorana parkeri) NpSxph sequester STX congeners using a 'lock and key' mode shared with STX. Importantly, functional studies demonstrate that Sxph 'toxin sponges' reverse NaV block by multiple STX congeners and detect these toxins in a radioligand binding assay (RBA) used for environmental testing. Together, our study establishes how Sxphs sequester select neurotoxins and uncover STX congener-specific interactions distinct from NaVs. These findings expand an understanding of toxin sponge action and provide a foundation for strategies to monitor and mitigate the harmful effects of STX congeners (Zakrzewska et al. 2025).